# Lactucaxanthin
KEGG compound C08599

Properties
- Formula: C40H56O2
- Exact mass: 568.4280
- Mol weight: 568.87

Classification
- Lipids > PR  Prenol lipids > PR01 Isoprenoids > PR0107 C40 isoprenoids (tetraterpenes)
- Phytochemical compounds > Terpenoids > Carotenoids and apocarotenoids > Carotenoids

Cross-references
- CAS: 78306-12-4
- PubChem: 10792
- ChEBI: 6357
- LIPIDMAPS: LMPR01070273
- KNApSAcK: C00003775
- J-GLOBAL: J945.907C
